Reaction: dTDP-beta-L-rhamnose + Undecaprenyl diphospho N-acetyl-glucosamine = Rhamanosyl-N-acetylglucosamyl-undecaprenyl diphosphate + dTDP + H(+)
Mass and charge balanced.

The same reaction in each source database:
- BiGG: DTDP C10H13N2O11P2 + H+ + Rhamanosyl-N-acetylglucosamyl-undecaprenyl diphosphate = DTDP-L-rhamnose + Undecaprenyl diphospho N-acetyl-glucosamine

Names: Rhamnosyltransferase (LPS O16 antigen biosynthesis)

Source identifiers: BiGG O16RHAT
MetaNetX MNXR197729
